Organism: Homo sapiens

Regulation collected from pathway and interaction resources:
1. FOXP3 (Forkhead box protein P3) regulates transcription of [this gene product] [HTRIdb; PMID 20554955]

Intercellular roles and location: intracellular

Target: WASH2P
Identifier: Q6VEQ5
Protein name: WAS protein family homolog 2